SRP9: pathway-derived functional interactions
Reactome functional interaction network. Organism: Homo sapiens.

- SRP9 is acted on by [expression control] CTCF, RAD21, YY1.
- SRP9 is functionally linked, without direction, to [same complex, shared input] FAU, RPL10, RPL10A, RPL11, RPL12, RPL13, RPL13A, RPL14, RPL15, RPL17, RPL18, RPL18A, RPL19, RPL21, RPL22, RPL23, RPL23A, RPL24, RPL26, RPL27, RPL27A, RPL28, RPL29, RPL3, RPL30, RPL31, RPL32, RPL34, RPL35, RPL35A, RPL36, RPL36A, RPL37, RPL37A, RPL38, RPL39, RPL4, RPL41, RPL5, RPL6, RPL7, RPL7A, RPL8, RPL9, RPLP0, RPLP1, RPLP2, RPS10, RPS11, RPS12, RPS13, RPS14, RPS15, RPS15A, RPS16, RPS17, RPS18, RPS19, RPS2, RPS20, RPS21, RPS23, RPS24, RPS25, RPS26, RPS27, RPS27A, RPS28, RPS29, RPS3, RPS3A, RPS4X, RPS4Y1, RPS5, RPS6, RPS7, RPS8, RPS9, RPSA, SRPRA, SRPRB, UBA52.
- SRP9 is functionally linked, without direction, to [same complex] SRP14, SRP19, SRP54, SRP68, SRP72.
- SRP9 is functionally linked, without direction, to [shared input] DDOST, RPN1, RPN2, SEC61B, SEC61G, SSR1, SSR2, SSR3, SSR4, TRAM1.